MNXR200627: reaction in the MetaNetX namespace

Reaction: UDP (MNXM1102128) + alpha-D-GlcNAc-(1->2)-[alpha-D,D-Hep-(1->3)]3-alpha-D-Glu-(1->3)-[alpha-D-Glu-(1->6)]3-alpha-D,D-Hep-(1->3)-beta-L-Fuc-(1->3)-alpha-D-GlcNAc-diphospho-ditrans,octacis-undecaprenol (MNXM1560186) + H(+) (MNXM1) = UDP-N-acetyl-alpha-D-glucosamine (MNXM1104529) + [alpha-D,D-Hep-(1->3)]3-alpha-D-Glu-(1->3)-[alpha-D-Glu-(1->6)]3-alpha-D,D-Hep-(1->3)-beta-L-Fuc-(1->3)-alpha-D-GlcNAc-diphospho-ditrans,octacis-undecaprenol (MNXM1560185)
Mass and charge balanced.
EC numbers: 2.4.1

The same reaction in each source database:
- MetaCyc RXN2DNV-26: UDP-N-acetyl-alpha-D-glucosamine + [alpha-D,D-Hep-(1->3)]3-alpha-D-Glu-(1->3)-[alpha-D-Glu-(1->6)]3-alpha-D,D-Hep-(1->3)-beta-L-Fuc-(1->3)-alpha-D-GlcNAc-diphospho-ditrans,octacis-undecaprenol => alpha-D-GlcNAc-(1->2)-[alpha-D,D-Hep-(1->3)]3-alpha-D-Glu-(1->3)-[alpha-D-Glu-(1->6)]3-alpha-D,D-Hep-(1->3)-beta-L-Fuc-(1->3)-alpha-D-GlcNAc-diphospho-ditrans,octacis-undecaprenol + UDP + H+
